SCGB1C1 (Homo sapiens): relations recorded in Comparative Toxicogenomics Database

SCGB1C1 is affected by 8-Br-cAMP [PMID 22079614]; benzo[a]pyrene [PMID 27901495]; copper(II) sulfate [PMID 19549813]; folic acid [PMID 21867686].